LIMK2 (Homo sapiens): relations recorded in Comparative Toxicogenomics Database
Pathway Commons computed the links between genes from records about chemicals. Many just mean that two genes share a chemical or a treatment in the cited papers.

LIMK2 has its expression controlled by TP53 [PMID 19946333].
LIMK2 is affected by 17alpha-ethynylestradiol [PMID 17557909, 18936297, 20170705, 26865667]; CGP 52608 [PMID 28238834]; FR900359 [PMID 37730182]; N(alpha)-methyl-L-tryptophan [PMID 31054353]; aflatoxin B1 [PMID 20106945, 22100608, 33354967]; all-trans-retinoic acid [PMID 20530235, 33167477]; aristolochic acid A [PMID 33212167]; benzo[a]pyrene [PMID 27901495, 32234424]; bisphenol A [PMID 20170705, 21786754, 25181051, 31601247]; caffeine [PMID 35688186]; cisplatin [PMID 27594783]; copper(II) oxide [PMID 22077320]; copper(II) sulfate [PMID 19549813]; cyclosporin A [PMID 20106945]; doxorubicin [PMID 29803840]; ethyl methanesulfonate [PMID 23649840]; formaldehyde [PMID 23649840]; genistein [PMID 26865667]; leflunomide [PMID 24136188, 28988120]; methyl methanesulfonate [PMID 23649840]; methylmercury chloride [PMID 28001369]; ozone [PMID 35430440]; paracetamol [PMID 25704631]; sunitinib [PMID 31533062]; testosterone enanthate [PMID 17440010].
LIMK2 is affected by valproic acid [PMID 25979313, 28001369].
LIMK2 is in a complex with RORA.